EC 5.3.3.3: vinylacetyl-CoA Delta-isomerase

Other names: vinylacetyl coenzyme A isomerase
Class: Isomerases (EC 5.-.-.-) > Intramolecular oxidoreductases (EC 5.3.-.-) > Transposing C=C bonds (EC 5.3.3.-)
Reaction catalysed:
- vinylacetyl-CoA = (2E)-butenoyl-CoA
Rhea reactions: vinylacetyl-CoA = (2E)-butenoyl-CoA (RHEA:10572)
Comments:
- Also acts on 3-methyl-vinylacetyl-CoA.
Cofactors recorded on its proteins: FAD (1), [4Fe-4S] cluster (1)

Swiss-Prot proteins (1 in 1 organisms):
- Clostridium aminobutyricum: abfD (P55792)
